# hsa-miR-3117-3p

Organism: Homo sapiens
Source: miRTarBase
Content: experimentally tested microRNA to target interactions; genes are those of the organism named

Weak evidence from CLASH, PMID 23622248 (1):
ZFYVE19

Weak evidence from HITS-CLIP, PMID 23313552 (3):
- CREM (cAMP responsive element modulator)
- UGT8 (UDP glycosyltransferase 8)
- ZBTB46 (zinc finger and BTB domain containing 46)

Weak evidence from HITS-CLIP, PMID 23824327 (8):
MYLK4, SMAD1, XRCC2, ATP9A, PPP2R3A, AZI2, SYNGR1, SPOP

Weak evidence from PAR-CLIP, PMID 20371350 (5):
CAPRIN1, MTRNR2L1, MTRNR2L11, SLC7A2, ZNF460

Weak evidence from PAR-CLIP, PMID 21572407 (6):
C2orf69 FAABTP LONRF1 RAB5B TCF7L2 TRIM2

Weak evidence from PAR-CLIP, PMID 22012620 (2):
MTFR1L, TRIM71

Weak evidence from PAR-CLIP, PMID 22100165 (1):
ZNF514

Weak evidence from PAR-CLIP, PMID 23446348 (2):
NONO, VSIG2

Weak evidence from PAR-CLIP, PMID 23592263 (7):
- ZNF740 (zinc finger protein 740)
- RPL22 (ribosomal protein L22)
- UBTF (upstream binding transcription factor)
- DR1 (down-regulator of transcription 1)
- AHR (aryl hydrocarbon receptor)
- ABCD2 (ATP binding cassette subfamily D member 2)
- FEM1C (fem-1 homolog C)

Weak evidence from PAR-CLIP, PMID 24398324 (1):
- BTG2 (BTG anti-proliferation factor 2)

Weak evidence from PAR-CLIP, PMID 26701625 (1):
- LASP1 (LIM and SH3 protein 1)

Weak evidence from PAR-CLIP, PMID 27292025 (1):
SNAPC1
